TIE-associated stem cell signaling pathways by ncRNAs
Noncoding RNAs: the shot callers in tumor immune escape. Lei Liu, et al. Signal Transduct Target Ther. 2020;5:102. PMC7305134, F3

Regulation of TIE-associated stem cell signaling pathways by ncRNAs. The pathways include the following: 1. WNT signaling pathway; 2. Hedgehog signaling pathway; and 3. Notch signaling pathway

Automatic matches of the figure's words to Homo sapiens gene names (unchecked): JAG1, SMO, PTCH1, SUFU, MIR1246, GLI1, APC, HOTAIR, CTNNB1, TCF7
Automatic matches of the figure's words to Mus musculus gene names (unchecked): Jag1, Mir218, Smo, Ptch1, Sufu, Gli1, Apc, Hotair, Ctnnb1, Csl, Tcf7
